coproporphyrin I (Homo sapiens): relations recorded in Recon X
The pairs below are inferred automatically from reactions and complexes. Any citations are for those, not for the pair itself.

coproporphyrin I is produced from coproporphyrinogen I [PMID 11281297].
coproporphyrin I is used to produce coproporphyrinogen I [PMID 11281297].